pyridine nucleotide cycling (plants)

Organism: Arabidopsis thaliana
Source: AraCyc 15.0

Identifier: PWY-5381
Synonyms: Preiss-Handler salvage pathway
Pathway class: NAD Metabolism
Linked pathways: β-nicotinate D-ribonucleotide -> NAD biosynthesis I (from aspartate)
Evidence: experimental
References: PMID 16714307, 4306794, 11198422, 13790768, 15837705, 16658750, 6295388

Summary:
General background: The pyridine nucleotide NAD and NADP are ubiquitous coenzymes that may have impact on virtually every metabolic pathway in the cell [PMID 16714307]. The biosynthesis of NAD in plants is realized via two major routes the de novo synthesis of NAD (see NAD biosynthesis I (from aspartate)) and the pyridine nucleotide cycle (this pathway). The name of the latter was coined to summarize the various routes of degradation and salvage of pyridine compounds [PMID 4306794]. In dependence on the plant species investigated the pyridine nucleotide cycle may involve a varying number of steps emphasizing the flexibility of this pathway in response to organism-specific and/or environmental conditions [PMID 15837705]. 

The pyridine nucleotide cycling pathway ensures the homeostatic replenishment of NAD when the coenzyme has been involved in NAD consuming reactions. The pathway is fairly similar to the bacterial variant (NAD salvage pathway I (PNC VI cycle)) with the exception that some enzymes, e.g. NMN amidohydrolase, NAD synthase (NH3-dependent) have not been identified in plants, and that plants are capable of by-passing enzymes under certain conditions, hence conferring a broader adaptability [PMID 16714307]. 

About the pathway: The anaplerotic enzyme of the pyridine nucleotide cycle is quinolinic acid phosphoribosyltransferase (QPRtase) (NAD biosynthesis I (from aspartate)) forming nicotinate mononucleotide (NaMN) which may be considered as the start compound of this cycle [PMID 11198422]. From there two different routes can be taken to produce nicotinate, an important intermediate that gives rise to several secondary metabolites, e.g. trigonelline. 

The enzyme catalyzing the direct conversion to nicotinate, i.e. NaMN nucleosidase (synonym NaMN glycohydrolase - NaMN-Ghase) has been partially purified from tobacco. The other route comprises several enzymatic steps that include the formation of the main intermediates nicotinate adenine dinucleotide (NaAD), NAD, nicotinamide mononucleotide (NMN) and nicotinamide. The enzyme that catalyzes the final step of the formation of nicotinate from nicotinamide, i.e. nicotinamidase has been identified in several plants [PMID 13790768] [PMID 15837705] indicating the main stream of this pathway. The reverse reaction catalyzed by nicotinamide phosphoribosyltransferase (NPRT) has not been detected in plants [PMID 15837705]. The final step closing the cycle by converting nicotinate to nicotinate mononucleotide (NaMN) is catalyzed by nicotinic acid phosphoribosyltransferase (Na-PRtase) [PMID 16658750]. This enzyme expressed a high affinity towards nicotinate but did not accept nicotinamide as its counterpart enzyme in animals.

The pathway displays two additional routes that can be taken to form either nicotinamide from NMN or nicotinate mononucleotide (NaMN) from nicotinate. Both form the nucleotide riboside intermediates that are catabolized by 5'-nucleotidase and NMN nucleosidase (via NMN riboside) and nucleoside phosphorylase and nicotinate ribose kinase (via nicotinate riboside), respectively. Some of those activities and the nucleoside ribosides have been found in plants [PMID 16714307] [PMID 15837705] [PMID 6295388] but the enzymes remain to be further characterized.

Reaction steps:
1. H+ + nicotinate + D-ribulose 1-phosphate => β-D-ribosylnicotinate + phosphate (EC 2.4.2; RXN-8442)
   no enzyme is linked to this step in the database
   follows step 9, 11
2. β-D-ribosylnicotinate + ATP => H+ + β-nicotinate D-ribonucleotide + ADP (EC 2.7.1.173; RXN-8443)
   no enzyme is linked to this step in the database
3. H+ + ATP + β-nicotinate D-ribonucleotide => diphosphate + nicotinate adenine dinucleotide (EC 2.7.7.18; NICONUCADENYLYLTRAN-RXN)
   enzyme: nicotinate-nucleotide adenylyltransferase, encoded by AT5G55810.2; evidence: experimental, PMID 17270012
   follows step 10
4. ATP + nicotinate adenine dinucleotide + L-glutamine + H2O => H+ + L-glutamate + AMP + diphosphate + NAD+ (EC 6.3.5.1; NAD-SYNTH-GLN-RXN)
   enzyme: NAD+ synthase (glutamine-hydrolysing), encoded by AT1G55090.1; evidence: computational
5. β-nicotinamide D-ribonucleotide + H2O => 1-(β-D ribofuranosyl)nicotinamide + phosphate (EC 3.1.3.5; RXN-5841)
   no enzyme is linked to this step in the database
   follows step 6
6. H2O + NAD+ => 2 H+ + β-nicotinamide D-ribonucleotide + AMP (EC 3.6.1.22; NADPYROPHOSPHAT-RXN)
   enzyme: NAD+ diphosphatase, encoded by AT1G68760.1, AT1G18300.1, AT5G47650.1, AT2G04450.1, AT4G25434.2, AT2G01670.1, AT1G14860.1, AT5G20070.1, NUDT7 (AT4G12720.4), AT2G04430.1, AT1G28960.1, AT1G73540.1; evidence: computational
   enzyme: NAD pyrophosphatase, encoded by AT5G47240.2, AT5G47650.2, AT4G25434.8, AT2G04440.1, AT2G33980.3; evidence: computational
   enzyme: NAD++ diphosphatase, encoded by AT5G45940.1; evidence: experimental, PMID 19340986
   follows step 4
7. β-nicotinamide D-ribonucleotide + H2O => D-ribofuranose 5-phosphate + nicotinamide + H+ (EC 3.2.2.14; NMNNUCLEOSID-RXN)
   no enzyme is linked to this step in the database
8. 1-(β-D ribofuranosyl)nicotinamide + H2O => D-ribofuranose + nicotinamide + H+ (EC 3.2.2; RXN-8441)
   no enzyme is linked to this step in the database
   follows step 5
9. nicotinamide + H2O => ammonium + nicotinate (EC 3.5.1.19; NICOTINAMID-RXN)
   enzyme: nicotinamide amidase, encoded by AT1G08980.1; evidence: computational, experimental, PMID 12620340
   enzyme: nicotinamidase, encoded by AT5G23220.1; evidence: experimental, PMID 17587307
   enzyme: nicotinamidase, encoded by AtNIC1 (AT2G22570.1); activated by Mn2+, Mg2+; inhibited by Zn2+, Cu2+, Fe3+, Fe2+; Km nicotinamide 118 µM; evidence: experimental, PMID 17335512
   enzyme: AT1G08980.1, encoded by AT1G08980.1; evidence: computational
   enzyme: nicotinamidase, encoded by AT5G23230.1; evidence: computational
   follows step 7
10. nicotinate + 5-phospho-α-D-ribose 1-diphosphate + ATP + H2O => β-nicotinate D-ribonucleotide + diphosphate + ADP + phosphate (EC 6.3.4.21; NICOTINATEPRIBOSYLTRANS-RXN)
   enzyme: nicotinate phosphoribosyltransferase, encoded by AT2G23420.1, AT4G36940.1; evidence: computational
   follows step 11
11. β-nicotinate D-ribonucleotide + H2O => D-ribofuranose 5-phosphate + nicotinate + H+ (EC 3.2.2; RXN-8444)
   no enzyme is linked to this step in the database
   follows step 2

Genes (24): NMNAT, AT1G55090, NUDX1, NUDT8, NUDT2, NUDT4, NUDT10, NUDT6, NUDT17, NUDT18, NUDT11, NUDX19, NUDT7, AT2G04440, NUDT5, NUDX15, NUDT22, NUDT21, AMI1, NIC3, NIC1, NIC2, NAPRT2, NAPRT1
